Pathway figure: Induction of diverse detoxification mechanisms in Nicotiana benthamiana during the ectopic production of bioactive compounds
Paper: Metabolic engineering in Nicotiana benthamiana. Karim Farmanpour Kalalagh, et al. aBIOTECH. 2025 Dec;6(4). PMC12647474, F3

Caption: Induction of diverse detoxification mechanisms in Nicotiana benthamiana during the ectopic production of bioactive compounds. Heterologously synthesized metabolites may trigger species-specific conjugation reactions to mitigate cytotoxicity; examples of compound-specific detoxification pathways are shown
